MNXR96183: UDP-GlcNAc:betaGal beta-1,3-N-acetylglucosaminyltransferase 3, Golgi apparatus

Reaction: UDP (MNXM1102128) + NLc8Cer (MNXM12473) = UDP-alpha-D-galactose (MNXM1104754) + NLc7Cer (MNXM12472)
Not balanced or not checked.

The same reaction in each source database:
- BiGG B3GNT315g (UDP-GlcNAc:betaGal beta-1,3-N-acetylglucosaminyltransferase 3, Golgi apparatus): H+ + NLc8Cer + UDP C9H11N2O12P2 = UDPgalactose + NLc7Cer
